Relations of Homo sapiens PAN2 in PhosphoSitePlus, through Pathway Commons

PAN2 has its phosphorylation controlled by ATM [PMID 24719451, 33097710].